MNXR204815: reaction in the MetaNetX namespace

Reaction: Pentaglutamyl folate (THF) + ATP + L-glutamate = ADP + Hexaglutamyl folate + phosphate
Not balanced or not checked.

The same reaction in each source database:
- VMH FPGS2: ATP + L-glutamate + pentaglutamyl folate (THF) => h + ADP + hydrogenphosphate + hexaglutamyl folate  (THF)
- VMH FPGS2m: L-glutamate + pentaglutamyl folate (THF) + ATP => h + hexaglutamyl folate  (THF) + ADP + hydrogenphosphate
